Organism: Homo sapiens
Modification: phosphorylation

Substrates and sites (the sources may list a subunit or partner of the modifying enzyme):
ACO2: Tyr71 [SIGNOR; PMID 17997986]; Tyr544 [SIGNOR; PMID 17997986]; Tyr665 [SIGNOR; PMID 17997986]
ALOX5: Tyr43 [PhosphoSite]; Tyr54 [PhosphoSite]; Tyr446 [PhosphoSite]
CSNK2A1: Ser2 [KEA; PMID 18691976]; Tyr119 [KEA; PMID 12628006]; Ser194 [KEA; PMID 18691976]; Tyr255 [KEA, PhosphoSite, phosphoELM; PMID 12628006]
[this protein]: Tyr412 [HPRD, KEA, PhosphoSite, SIGNOR, phosphoELM; PMID 7515063, 8612628]; Tyr523 [KEA; PMID 7515063]
GLO1: Tyr136 [SIGNOR; PMID 34838714]
HCLS1: Tyr222 [HPRD, KEA, PhosphoSite, RLIMS-P, SIGNOR, dbPTM, phosphoELM; PMID 10066823, 8611520]; Tyr397 [HPRD, KEA, PhosphoNetworks, PhosphoSite, phosphoELM; PMID 8578591, 9104825, 9183008, 96108162]
IKBKG: Tyr374 [PhosphoSite, REACH, SIGNOR; PMID 23131831]
KCND3: Tyr108 [SIGNOR; PMID 22198508]
NFE2L2: Tyr576 [PhosphoSite, REACH; PMID 26998193]
PLD2: Tyr165 [KEA; PMID 15282299]; Tyr470 [KEA; PMID 15282299]
PTK2: Tyr397 [NCI-PID, PhosphoSite, REACH; PMID 10753828, 11369622, 12590707, 15561106, 15728464]; Tyr576 [PhosphoSite, REACH; PMID 15561106]; Tyr925 [PhosphoSite, SIGNOR; PMID 12387730]
RIPK2: Tyr474 [PhosphoSite]
SDHA: Tyr543 [REACH, SIGNOR, Sparser; PMID 17997986, 19644226, 22823520]; Tyr604 [REACH, SIGNOR, Sparser; PMID 17997986, 19644226, 22823520]
SNCA: Tyr125 [HPRD, NCI-PID, PhosphoSite, phosphoELM; PMID 11162638, 11744621, 12096713, 11078745]
SRC: Tyr530 [HPRD, KEA, PhosphoSite, SIGNOR, phosphoELM; PMID 12387813, 12468645, 3103926, 7678701, 9208935]
TBK1: Tyr354 [PhosphoSite, SIGNOR; PMID 28618271]; Tyr394 [PhosphoSite, SIGNOR; PMID 28618271]

Enzyme: FGR
Protein name: Tyrosine-protein kinase Fgr